Reaction: coumarin 120 (MNXM16857) + tert-Butyloxycarbonyl-Glu-Lys-Lys (MNXM169211) = tert-Butyloxycarbonyl-Glu-Lys-Lys-7-amino-4-methylcoumarin (MNXM169212) + H2O (WATER)
Not balanced or not checked.
Compounds:
- coumarin 120 (MNXM16857; chebi:51771), C10H9NO2, charge 0, SMILES CC1=CC(=O)OC2=CC(N)=CC=C12
- tert-Butyloxycarbonyl-Glu-Lys-Lys (MNXM169211; sabiorkM:29633)
- tert-Butyloxycarbonyl-Glu-Lys-Lys-7-amino-4-methylcoumarin (MNXM169212; sabiorkM:29634)
- H2O (WATER; mnx:WATER), H2O, charge 0, SMILES [H]O[H]

The same reaction in each source database:
- SABIO-RK: H2O + tert-Butyloxycarbonyl-Glu-Lys-Lys-7-amino-4-methylcoumarin = NH2Mec + tert-Butyloxycarbonyl-Glu-Lys-Lys

Names: plasmin
EC numbers: 3.4.21.7 (plasmin)
Source identifiers: SABIO-RK 13924
MetaNetX MNXR132465
